Gluten-reactive T cell receptors, generation leads to Gluten reactive adaptive T-cells with antigen presenting cells, co-localization
Key event relationship 3385, AOP-Wiki
Upstream event: Gluten-reactive T cell receptors, generation
Downstream event: Gluten reactive adaptive T-cells with antigen presenting cells, co-localization

Taxa (evidence): human (high)
Life stages: All life stages (high)
Sex: Unspecific (high)

Part of:
- Gluten-driven immune activation leading to celiac disease in genetically predisposed individuals (AOP 524)

Description:
A key concept within the field of immunology is the notion that adaptive responses are initiated in organized lymphoid structures (Alberts et al., 2002). TCRs specific for HLA-DQ2/8-gluten complexes are randomly synthesized during T cell development in the thymus. However, for these gluten-reactive T cells to participate in an adaptive immune response, they must encounter their specific antigen within the appropriate immune environment (Lundin et al., 1993; Arentz-Hansen et al., 2000; Janeway et al., 2001).
The generation of gluten-reactive T cell receptors (TCRs) is a prerequisite for the co-localization of gluten-reactive T cells with antigen-presenting cells (APCs) in organized lymphoid structures (Jabri & Sollid, 2017). For antigen recognition to occur, gluten peptides must be processed and presented by APCs in the gastrointestinal lymphoid tissues, and naïve T cells expressing gluten-reactive TCRs must migrate to these sites (Qiao et al., 2009). Without this migration and subsequent interaction with APCs, gluten-reactive T cells would remain functionally irrelevant.
For antigen recognition and T cell activation to occur, two coordinated processes are essential: (1) APCs must present relevant HLA-DQ2/8-gluten peptide complexes, and (2) naïve T cells expressing gluten-reactive TCRs must migrate to the gastrointestinal-associated lymphoid tissues. There, the likelihood of antigen encounter increases due to the spatial organization of the immune microenvironment (Qiao et al., 2009). Upon encountering their cognate antigen presented by APCs, gluten-reactive T cells establish physical contact with APCs, forming immunological synapses that initiate downstream activation cascades.
Without TCR generation, T cells would lack the specificity required to recognize gluten peptides and thus would not localize to or engage with APCs presenting gluten antigens. Conversely, without co-localization and antigen presentation, these gluten-reactive T cells would remain ignorant or anergic, unable to contribute to the adaptive immune response.

Evidence collection:
Evidence was collected through a combination of literature searches and expert consultations. Experts contributed by reviewing drafted material asynchronously and participating in online discussions to refine the evidence base. Additionally, they provided key articles relevant to the topic, which served as a foundation for further literature searches in Scopus, PubMed, and Google Scholar. Keywords were tailored to each key event (KE) and key event relationship (KER) to ensure comprehensive coverage of relevant studies. The collected literature was systematically categorized in an Excel spreadsheet based on its relevance to specific KEs and KERs within the AOP. This approach facilitated the organization of data supporting different aspects of the pathway.

Biological plausibility:
T cell development occurs in the thymus, where the generation of a highly diverse T cell receptor (TCR) repertoire is driven by a stochastic process (Alberts et al., 2002). This involves the rearrangement of TCR alpha and beta gene segments, enabling the production of a repertoire capable of recognizing a wide array of antigens presented by HLA molecules (Janeway et al., 2001). Within this process, TCRs with reactivity to both gluten and TG2 are also likely to arise. For gluten-specific T cell responses to be initiated, T cells expressing gluten-reactive TCRs must migrate to organized lymphoid structures, such as Peyer’s patches or mesenteric lymph nodes, where dendritic cells present the appropriate HLA-gluten complexes.

Empirical evidence:
T cells specific for gluten peptides bound to HLA-DQ2 and/or HLA-DQ8 are readily detectable in individuals with celiac disease but are absent in healthy controls . This suggests that in celiac disease patients, naïve gluten-specific T cells must have encountered dendritic cells presenting gluten-antigen complexes in secondary lymphoid structures. Typically, T cells specific for immunodominant gluten peptides derived from alpha- and omega-gliadins are consistently found in patients (Christofersen et al., 2014). Furthermore, these T cells often express public T cell receptors, characterized by shared features across patients.
A hallmark of adaptive T cell responses is the clonal expansion of reactive T cells (Jabri & Sollid, 2017). The absence of detectable gluten-specific T cells in healthy controls may result from their low frequency compared to the expanded pool of such T cells in patients. Alternatively, because T cell repertoire generation is a stochastic process, it is possible that the public gluten-reactive T cell receptors were not produced in controls.

Uncertainties and inconsistencies:
There are no known inconsistencies.

Known modulating factors:
Modulating Factor (MF) | MF Specification | Effect(s) on the KER | Reference(s)
Diet | Gluten load in the diet | Increased effect | Brottveit et al., 2011; Han et al., 2013; Raki et al., 2007

Response-response relationship:
Initiation of antigen-specific T cell responses requires interaction between naive T cells and activated antigen-loaded dendritic cells in secondary lymphoid structures. Therefore, co-localization of gluten-reactive adaptive T cells with APCs is an essential to initiate the development of celiac disease. Gluten exposure leads to T cell proliferation in celiac disease patients. Several studies have shown that reintroducing gluten in CD patients led to an increase of gluten-specific T cells (Brottveit et al., 2011; Han et al., 2013; Raki et al., 2007)

Time scale:
Adaptive immune responses develop over a timeframe of days, in which the migration of T cells to secondary lymphoid organs is a crucial first step, followed by encounter with gluten antigen-loaded dendritic cells (Qiao et al., 2012).

Feedback loops:
There are no known feedback loops.

Taxonomic applicability:
Celiac disease, as it is currently understood, is a human-specific autoimmune disorder. Some animal models have been developed to reproduce aspects of the disease, but celiac disease is exclusive to humans. (Marietta et al., 2011).
While this KER applies to both sexes, it is important to note that females are more likely to be affected by celiac disease, and sex-based differences in immune response can influence clinical outcomes (Janson-Knodell et al., 2019; Klein and Fanagan, 2016).

References:
- Alberts B, Johnson A, Lewis J, et al. Molecular Biology of the Cell. 4th edition. New York: Garland Science; 2002. Chapter 24, The Adaptive Immune System.
- Arentz-Hansen H, Körner R, Molberg Ø, Quarsten H, Vader W, Kooy YMC, Lundin KEA, Koning F, Roepstorff P, Sollid LM, McAdam S. (2000). The intestinal T cell response to α-gliadin in adult celiac disease is focused on a single deamidated glutamine targeted by tissue transglutaminase. J Exp Med. 191:603-612.
- Brottveit M, Ráki M, Bergseng E, Fallang LE, Simonsen B, Løvik A, Larsen S, Løberg EM, Jahnsen FL, Sollid LM, Lundin KE. Assessing possible celiac disease by an HLA-DQ2-gliadin Tetramer Test. Am J Gastroenterol. 2011 Jul;106(7):1318-24. doi: 10.1038/ajg.2011.23. Epub 2011 Mar 1. Erratum in: Am J Gastroenterol. 2012 Apr;107(4):638. PMID: 21364548.
- Christophersen A, Ráki M, Bergseng E, Lundin KE, Jahnsen J, Sollid LM, Qiao SW. Tetramer-visualized gluten-specific CD4+ T cells in blood as a potential diagnostic marker for coeliac disease without oral gluten challenge. United European Gastroenterol J. 2014 Aug;2(4):268-78. doi: 10.1177/2050640614540154. Erratum in: United European Gastroenterol J. 2014 Dec;2(6):550. doi: 10.1177/2050640614553383. PMID: 25083284; PMCID: PMC4114117.
- Han A, Newell EW, Glanville J, Fernandez-Becker N, Khosla C, Chien YH, Davis MM. Dietary gluten triggers concomitant activation of CD4+ and CD8+ αβ T cells and γδ T cells in celiac disease. Proc Natl Acad Sci U S A. 2013 Aug 6;110(32):13073-8. doi: 10.1073/pnas.1311861110. Epub 2013 Jul 22. PMID: 23878218; PMCID: PMC3740842.
- Jabri B, Sollid LM. T Cells in Celiac Disease. J Immunol. 2017 Apr 15;198(8):3005-3014. doi: 10.4049/jimmunol.1601693. PMID: 28373482; PMCID: PMC5426360.
- Janeway CA Jr, Travers P, Walport M, et al. Immunobiology: The Immune System in Health and Disease. 5th edition. New York: Garland Science; 2001. Generation of lymphocytes in bone marrow and thymus.
- Jansson-Knodell CL, Hujoel IA, West CP, Taneja V, Prokop LJ, Rubio-Tapia A, Murray JA. Sex Difference in Celiac Disease in Undiagnosed Populations: A Systematic Review and Meta-analysis. Clin Gastroenterol Hepatol. 2019 Sep;17(10):1954-1968.e13. doi: 10.1016/j.cgh.2018.11.013. Epub 2018 Nov 16. PMID: 30448593.
- Klein SL, Flanagan KL. Sex differences in immune responses. Nat Rev Immunol. 2016 Oct;16(10):626-38. doi: 10.1038/nri.2016.90. Epub 2016 Aug 22. PMID: 27546235.
- Lundin KE, Scott H, Hansen T, Paulsen G, Halstensen TS, Fausa O, Thorsby E, Sollid LM. (1993). Gliadin-specific, HLA-DQ(alpha 10501,beta 10201) restricted T cells isolated from the small intestinal mucosa of celiac disease patients. J Exp Med. 178:187-196.
- Marietta, E., David, C., & Murray, J. (2011). Important Lessons Derived From Animal Models of Celiac Disease. International Reviews of Immunology, 30(4), 197. https://doi.org/10.3109/08830185.2011.598978
- Qiao, S. W., Iversen, R., Ráki, M., & Sollid, L. M. (2009). The adaptive immune response in celiac disease. Seminars in Immunopathology, 31(4), 523–536. https://doi.org/10.1007/s00281-009-0170-1
- Qiao SW, Sollid LM, Blumberg RS. Antigen presentation in celiac disease. Curr Opin Immunol. 2009 Feb;21(1):111-7. doi: 10.1016/j.coi.2009.03.004. Epub 2009 Apr 1. PMID: 19342211; PMCID: PMC3901576
- Qiao SW, Iversen R, Ráki M, Sollid LM. The adaptive immune response in celiac disease. Semin Immunopathol. 2012 Jul;34(4):523-40. doi: 10.1007/s00281-012-0314-z. Epub 2012 Apr 26. PMID: 22535446.
- Ráki M, Fallang LE, Brottveit M, Bergseng E, Quarsten H, Lundin KE, Sollid LM. Tetramer visualization of gut-homing gluten-specific T cells in the peripheral blood of celiac disease patients. Proc Natl Acad Sci U S A. 2007 Feb 20;104(8):2831-6. doi: 10.1073/pnas.0608610104. Epub 2007 Feb 16. PMID: 17307878; PMCID: PMC1800789.